Pyridoxal 5'-phosphate synthase subunit PdxT (gene PDXT, UniProt Q4L3H9, HMDBP13045); also called Pdx2, Pyridoxal 5'-phosphate synthase glutaminase subunit

Organism: Staphylococcus haemolyticus JCSC1435
EC: 4.3.3.6, 3.5.1.2
Specific function: Catalyzes the hydrolysis of glutamine to glutamate and ammonia as part of the biosynthesis of pyridoxal 5'-phosphate. The resulting ammonia molecule is channeled to the active site of PdxS.
Domains: SNO (PF01174)

Pathways:
Biosynthesis of cofactors (map01240); pyridoxal 5'-phosphate biosynthesis; Vitamin B6 metabolism (map00750)

Gene Ontology:
Biological process: glutamine catabolic process; pyridoxal phosphate biosynthetic process
Molecular function: glutaminase activity; pyridoxal 5'-phosphate synthase (glutamine hydrolysing) activity

References:
PMID 16237012